Shear-Sensitive Genes in Aortic Valve Endothelium
Shear-Sensitive Genes in Aortic Valve Endothelium. Joan Fernández Esmerats, et al. Antioxid Redox Signal. 2016 Sep 1;25(7):401-414. PMC5011632, FIG. 4.

Known and predicted mechanosensitive genes in the aortic valve endothelium under disturbed flow (A) and laminar flow (B). (A) Transforming growth factor-β (TGF-β) and bone morphogenetic protein (BMP) are mechanosensitive molecules that bind to their respective receptors and activate the Smad signaling cascade by phosphorylating Smad molecules, which ultimately translocate to the nucleus. Wnt molecules bind to frizzled Wnt receptors and cause the release of β-catenin (Wnt canonical pathway), which leads to cytosolic β-catenin accumulation and translocation to the nucleus. Interleukins bind to interleukin receptors and regulate the NF-κβ signaling cascade that alters gene transcription. All these pathways induce inflammatory and osteogenic gene transcription, leading to endothelial dysfunction. Inflammatory miRNAs are also upregulated in disturbed flow, causing gene translation repression of anti-inflammatory genes. NADPH is upregulated in disturbed flow, which induces the generation of reactive oxygen species. (B) Kruppel-like factors (KLFs) are mechanosensitive genes upregulated in laminar flow that translocate to the nucleus and induce anti-inflammatory gene transcription. Notch1 binds to Notch receptors and causes NICD to be released and translocated to the nucleus, thereby promoting gene transcription. Anti-inflammatory miRNAs are upregulated in laminar flow, repressing translation of inflammatory genes. Endothelial nitric oxide synthase (eNOS) is upregulated in laminar flow, which induces nitric oxide generation and release outside of the cell. To see this illustration in color, the reader is referred to the web version of this article at www.liebertpub.com/ars

Text mining of the figure suggests these Homo sapiens genes: SMAD4, SMAD7, SMAD5, BMP8B, SMAD6, BMP1, BMP7, BMP8A, WNT3, WNT5A, SMAD2, SMAD3, SMAD9, TGFB3, GDF5, BMP15, BMP2, GDF6, BMP4, GDF2, BMP6, NOS3, NFKB1, BMP5, REL, GDF3, BMP10, NFKB2, GDF1, WNT8B, BMP3, WNT11, WNT9A, WNT9B, WNT2, WNT10A, WNT5B, WNT3A, RELA, RELB, GDF7, NOTCH1, NOTCH2, WNT10B, NOTCH4, SMAD1, WNT1, TGFB1, WNT6, WNT7A, TGFB2, WNT7B, WNT2B, WNT16, WNT4, WNT8A, NOTCH3
